Caption: Potential mechanisms of malignant transformation by K+ channels. Increased expression of K+ channels on cell membrane results in increased influx of Ca2+ ions resulting in increased transition of cells through G1/S phase of cell cycle. The channels in presence of hypoxia lead to release of HIF1 and VGEF factor leading to increased angiogenesis and subsequent invasion and metastasis of tumours. The nuclear localisation sequence (NLS) in the C terminus on activation results in perinuclear localisation of the channel leading to activation of Mitogen activated protein kinase (MARP) pathway resulting in increased cell proliferation. The Eag channels also act through the Ca calmodulin pathway to activate cell proliferation.
Paper: Eag and HERG potassium channels as novel therapeutic targets in cancer. Viren Asher, et al. World J Surg Oncol. 2010;8:113-113. PMC3022597, F1
Pathway figure: Mechanisms of malignant transformation by K+ channels
